# Arv1, ARV1 homolog (S. cerevisiae) (Rattus norvegicus)

Lipid-related gene in the LIPID MAPS Proteome Database (LMP013086). Gene ID 292097. UniProt D3ZTJ1.

Synonyms: RGD1310264;
Alternate names: protein ARV1;
Map Location: 19q12
GO process: bile acid metabolic process (IEA); cholesterol transport (IEA); regulation of cholesterol metabolic process (IEA)
Domains: Arv1 protein